Organism: Gillisella ampelina (strain ATCC BAA-846 / DSM 112012 / S4) (Agrobacterium vitis)

Sub-pathway: menaquinol from 1,4-dihydroxy-2-naphthoate
Step 2 of 2: Ubiquinone/menaquinone biosynthesis C-methyltransferase UbiE, gene ubiE (Avi_0388), UniProt B9JZF4, EC 2.1.1.163, 2.1.1.201
  a 2-demethylmenaquinol + S-adenosyl-L-methionine = a menaquinol + S-adenosyl-L-homocysteine + H(+) [RHEA:42640]
  a 2-methoxy-6-(all-trans-polyprenyl)benzene-1,4-diol + S-adenosyl-L-methionine = a 5-methoxy-2-methyl-3-(all-trans-polyprenyl)benzene-1,4-diol + S-adenosyl-L-homocysteine + H(+) [RHEA:28286]
  Function: Methyltransferase required for the conversion of demethylmenaquinol (DMKH2) to menaquinol (MKH2) and the conversion of 2-polyprenyl-6-methoxy-1,4-benzoquinol (DDMQH2) to 2-polyprenyl-3-methyl-6-methoxy-1,4-benzoquinol (DMQH2).
  Evidence for the pathway: by sequence model

Pathway: menaquinone biosynthesis (quinol/quinone metabolism) in Gillisella ampelina (strain ATCC BAA-846 / DSM 112012 / S4) (Agrobacterium vitis).
